Pathway figure: AR signaling and therapeutic interventions in TNBC
Paper: Harnessing a different dependency: How to identify and target androgen receptor-positive versus quadruple-negative breast cancer. Jessica L. Christenson, et al. Horm Cancer. ;9(2):82-94. PMC5864529, F1

Caption: Androgen synthesis is catalyzed by the enzyme CYP17. Binding of androgens to AR causes dissociation from HSP and AR dimerization. AR dimers translocate to the nucleus, associate with coregulatory proteins, and initiate transcription. In TNBC, AR signaling promotes cancer progression, and this can be blocked at various stages with pharmacological inhibitors (yellow). Cross-talk between AR and other signaling pathways is being used to establish rational drug combinations that are currently being explored for their effectiveness. Interconnecting lines are indicative of overall effects, positive or negative, on pathway activation. Abbreviations: AKT, protein kinase B; AR, androgen receptor; CREB, cAMP response element-binding protein; CYP17, cytochrome P450 17; EMT, epithelial-to-mesenchymal transition; ERK, extracellular signal-regulated kinase; HSP, heat shock protein; JAK, Janus kinase; PI3K, phosphatidylinositide 3-kinase; mTOR, mechanistic target of rapamycin; STAT, signal transducer and activator of transcription; TNBC, triple-negative breast cancer
